captax
Cavia porcellus, Comparative Toxicogenomics Database, MeSH C005563

Captax results in decreased activity of protein:
- GSR (PMID 18568896)
